Effect of the JAK2 V617F mutation on MPNs
Advances in the Diagnosis and Treatment of Myeloproliferative Neoplasms (MPNs). Xinyu Ma, et al. Cancers (Basel). 2025 Oct;17(19). PMC12523517, F2

The effect of the JAK2 V617F mutation on MPNs. In the signaling pathway under the V617F mutation, the collapse of the hydrophobic interface separates JH1 from JH2, and the V617F mutation disrupts JH2-JH1 autoinhibition, so that JAK2 can still be continuously activated through receptor dimerization without ligand binding, catalyzing STAT phosphorylation, and a large number of P-STAT dimers enter the nucleus, so that the target genes (such as BCL XL, CYCLIN D1) are continuously highly expressed. Asterisk represents mutation
